# Ldb3(CypherS)-Myoz2-Pdlim5 complex
Organism: Mus musculus
Source: CORUM 5.0

Subunits:
- Ldb3
- Myoz2
- Pdlim5